Possible Homo sapiens genes, matched automatically to the figure's text: CFLAR, CAPG, KNTC1

Caption: Down-regulation of genes involved in flagellar assembly and the chemotaxis signaling pathway of B. pumilus BA06 grown in MM medium at the transition from the exponential growth phase
Paper: Transcriptome profiling analysis reveals metabolic changes across various growth phases in Bacillus pumilus BA06. Lin-Li Han, et al. BMC Microbiol. 2017;17:156. PMC5504735, F4
Pathway figure: Down-regulation of genes involved in flagellar assembly and the chemotaxis signaling pathway of B
